Kinetic measurements of one enzymatic reaction
Homo sapiens: sulfate adenylyltransferase (EC 2.7.7.4), PAPSS1 (O43252). Source: Human 3`-phosphoadenosine 5`-phosphosulfate synthetase (isoform 1, brain): kinetic properties of the adenosine triphosphate sulfurylase and adenosine 5`-phosphosulfate kinase domains (PMID 15065880).
  forward direction; tissue brain; rate law Michaelis-Menten; recombinant; pH 8, 30 °C; concentration(Phosphate) 0 to 0.005 M, concentration(ATP) 0.0025 M, Km(Phosphate) 0.0027 M, Vmax 1.333e-06 mol s^-1 g^-1
  forward direction; tissue brain; rate law Michaelis-Menten; recombinant; pH 8, 30 °C; concentration(Phosphate) 0.005 M, Vmax 1.333e-06 mol s^-1 g^-1, Km(ATP) 0.0015 M, concentration(ATP) 0 to 0.005 M
Spinacia oleracea: sulfate adenylyltransferase (EC 2.7.7.4). Source: ATP sulfurylase from higher plants: kinetic and structural characterization of the chloroplast and cytosol enzymes from spinach leaf (PMID 8274013).
  forward direction; tissue leaf; cofactor Mg2+; pH 8, 30 °C; Vmax 6.667e-06 mol s^-1 g^-1, Km(Phosphate) 0.02 M, concentration(Mg2+) 0.005 M

Reaction: ATP + Phosphate <-> ADP + Diphosphate (SABIO-RK)